Regulon: EutR regulon
Species: Mesorhizobium loti MAFF303099
Database: RegPrecise 3
Biological process: Ectoine utilization
Regulator family: GntR/MocR
Regulator locus tag: mlr7131
Regulog: EutR - Rhizobiales
Regulator type: Transcription factor
Size: 7 genes in 3 operons
Method: comparative genomics reconstruction; positions are relative to the first gene's start codon

Regulated operons:
Operon EutR
  Site: ATTGCACTGATTTCGA at -29 (score 3.2)
  EutR (mlr7131): Transcriptional regulator of GntR family with aminotransferase-like domain
Operon ehuA-ehuB
  Sites: ATTGTCATGATATTAT at -34 (score 3.1); ATTGACATGATTTGGC at -11 (score 3.5)
  ehuA (mlr7132): ectoine/hydroxyectoine ABC transporter, ATP-binding protein
  ehuB (mlr7133): ectoine/hydroxyectoine ABC transporter, solute-binding protein
Operon doeX-doeC-doeD-COG604 (Qor)
  Site: TCGAAATCAGTGCAAT at -70 (score 3.2)
  doeX (mll7129): Transcriptional regulator, AsnC family
  doeC (mll7128): Succinate-semialdehyde dehydrogenase [NADP+] (EC 1.2.1.16)
  doeD (mll7127): Gamma-aminobutyrate:alpha-ketoglutarate aminotransferase (EC 2.6.1.19)
  COG604 (Qor) (mll7125): Quinone oxidoreductase (EC 1.6.5.5)/alcohol dehydrogenase
